# Leukotriene receptors
Class: G protein-coupled receptor

Members:
1. BLT1 receptor: LTB4R (leukotriene B4 receptor)
2. BLT2 receptor: LTB4R2 (leukotriene B4 receptor 2)
3. CysLT1 receptor: CYSLTR1 (cysteinyl leukotriene receptor 1)
4. CysLT2 receptor: CYSLTR2 (cysteinyl leukotriene receptor 2)
5. OXER1: OXER1 (oxoeicosanoid receptor 1)
6. FPR2: FPR2 (formyl peptide receptor 2)